MNXR100941: KO-KDO penta-acyl lipid A synthesis from KDO2 penta-acyl lipid A

Reaction: 2-oxoglutarate + KDO2-(lauroyl)-lipid4 + O2 = CO2 + KO-KDO-pentaacyl-lipid4 + succinate
Not balanced or not checked.
Compounds:
- 2-oxoglutarate (MNXM1368744; chebi:16810), C5H4O5, charge -2, SMILES O=C([O-])CCC(=O)C(=O)[O-]
- KDO2-(lauroyl)-lipid4 (MNXM147491; biggM:laur_kdo2lipid4)
- O2 (MNXM735438; chebi:15379), O2, charge 0, SMILES O=O
- CO2 (MNXM13; chebi:16526), CO2, charge 0, SMILES O=C=O
- KO-KDO-pentaacyl-lipid4 (MNXM148303; biggM:kokdo_laur_lipid4)
- succinate (MNXM25; chebi:30031), C4H4O4, charge -2, SMILES O=C([O-])CCC(=O)[O-]

The same reaction in each source database:
- BiGG KOKDO_LIPApenta (KO-KDO penta-acyl lipid A synthesis from KDO2 penta-acyl lipid A): CO2 CO2 + Succinate + KO-KDO-pentaacyl-lipid4[c] = 2-Oxoglutarate + O2 O2 + KDO2-(lauroyl)-lipid4
